(2S)-2-amino-4-{[(1R)-1-carboxy-2-(1H-imidazol-4-yl)ethyl]amino}butanoate (cpd31975) in ModelSEED biochemistry

formula C10H16N4O4, charge 0, mass 256.261; SMILES [NH3+][C@@H](CC[NH2+][C@H](Cc1c[nH]cn1)C(=O)[O-])C(=O)[O-]; InChIKey PQUPEWJRDBYFHU-JGVFFNPUSA-N

Synonyms: N-[(3S)-3-amino-3-carboxypropyl]-D-histidine

MetaCyc CPD-21429; ChEBI 141808

Formed in:
- S-Adenosyl-L-methionine + D-Histidine <=> H+ + 5-Methylthioadenosine + (2S)-2-amino-4-{[(1R)-1-carboxy-2-(1H-imidazol-4-yl)ethyl]amino}butanoate (rxn44821, EC 2.5.1.cg)
- H2O + NADP + (2S)-4-{[(1R)-1-carboxy-2-(1H-imidazol-4-yl)ethyl]amino}-2-[(1-carboxyethyl)amino]butanoate <=> NADPH + Pyruvate + 2 H+ + (2S)-2-amino-4-{[(1R)-1-carboxy-2-(1H-imidazol-4-yl)ethyl]amino}butanoate (rxn47058, EC 1.5.1.q)